Relations of Homo sapiens ZNF813 in Comparative Toxicogenomics Database, through Pathway Commons

ZNF813 is affected by 4,4'-sulfonyldiphenol [PMID 31601247]; Aflatoxin B2 alpha [PMID 30157460]; Delta(9)-tetrahydrocannabinol [PMID 29691375]; Resveratrol [PMID 23557933]; avobenzone [PMID 31016361]; benzo[a]pyrene [PMID 27901495, 30157460]; butanal [PMID 26079696]; fulvestrant [PMID 31601247]; ozone [PMID 35430440]; sunitinib [PMID 31533062]; triclosan [PMID 30510588]; valproic acid [PMID 27188386, 28001369].